Organism: Salmonella gallinarum (strain 287/91 / NCTC 13346)

Sub-pathway: glycine from L-threonine
Step 1 of 2: L-threonine 3-dehydrogenase, gene tdh (SG3723), UniProt B5RGH0, EC 1.1.1.103
  L-threonine + NAD(+) = (2S)-2-amino-3-oxobutanoate + NADH + H(+) [RHEA:13161]
  Cofactors: Zn(2+)
  Location: Cytoplasm
  Function: Catalyzes the NAD(+)-dependent oxidation of L-threonine to 2-amino-3-ketobutyrate.
  Evidence for the pathway: by sequence model

Pathway: L-threonine degradation via oxydo-reductase pathway (amino-acid degradation) in Salmonella gallinarum (strain 287/91 / NCTC 13346).
